Organism: Homo sapiens

Receptors in cell-cell communication lists:
1. NOTCH1 (Neurogenic locus notch homolog protein 1): listed by Baccin 2019 (via LIANA), CellTalkDB, Cellinker (via LIANA), ConnectomeDB2025, EMBRACE (via LIANA), LIANA consensus, LRdb, NicheNet v2, OmniPath ligrecextra, Ramilowski 2015, iTALK; inferred from the human pair; literature supported; stimulation; PMID 16492672, 23331499

Ligand: MFAP2
Protein name: Microfibrillar-associated protein 2